malonate decarboxylase epsilon subunit
KEGG ortholog K13935
Symbol: mdcH
EC: 2.3.1.39

## Reactions catalysed
- Malonyl-CoA + Acyl-carrier protein <=> CoA + Malonyl-[acyl-carrier protein] (R01626)

## Functional classification
- KEGG Orthology (KO) > Not Included in Pathway or Brite > Unclassified: metabolism > Enzymes with EC numbers
- Enzymes > 2. Transferases > 2.3  Acyltransferases > 2.3.1  Transferring groups other than aminoacyl groups > 2.3.1.39  [acyl-carrier-protein] S-malonyltransferase

## Genes in model organisms
- Pseudomonas aeruginosa PAO1: PA0214

## Cross-references
- COG: COG0331
- GO: 0004314

## References
- Hoenke S et al. Sequence of a gene cluster from Klebsiella pneumoniae encoding malonate decarboxylase and expression of the enzyme in Escherichia coli. Eur J Biochem 246:530-8 (1997) PMID:9208947
